Purine metabolism in Caenorhabditis elegans
Subsystem of Yilmaz2016 - Genome scale metabolic model - Caenorhabditis elegans (iCEL1273) (BioModels MODEL1604210000), a genome-scale metabolic model of Caenorhabditis elegans. It holds 69 reactions and 85 genes.

1. ATP:AMP phosphotransferase (RC00127)
   ATP + AMP <=> 2 ADP  (cytosol)
   Genes: E02H1.6 or (F38B2.4 or let-754)

2. 5-phosphoribosylamine:diphosphate phospho-alpha-D-ribosyltransferase (glutamate-amidating) (RC01072)
   L-Glutamine + H2O + 5-Phospho-alpha-D-ribose 1-diphosphate => L-Glutamate + Diphosphate + 5-Phospho-beta-D-ribosylamine  (cytosol)
   Genes: ppat-1

3. 5-Phospho-D-ribosylamine:glycine ligase (ADP-forming) (RC04144)
   ATP + Glycine + 5-Phospho-beta-D-ribosylamine <=> ADP + N1-(5-Phospho-D-ribosyl)glycinamide + H+ + Phosphate  (cytosol)
   Genes: F38B6.4

4. 10-Formyltetrahydrofolate:5-phosphoribosylglycinamide formyltransferase (RC04325)
   10-Formyltetrahydrofolate + N1-(5-Phospho-D-ribosyl)glycinamide <=> N2-Formyl-N1-(5-phospho-D-ribosyl)glycinamide + H+ + 5,6,7,8-Tetrahydrofolate  (cytosol)
   Genes: F38B6.4

5. 10-Formyltetrahydrofolate:5-phosphoribosyl-5-amino-4-imidazolecarboxamide formyltransferase (RC04560)
   10-Formyltetrahydrofolate + 5-Amino-1-(5-Phospho-D-ribosyl)imidazole-4-carboxamide <=> 5-Formamido-1-(5-phospho-D-ribosyl)imidazole-4-carboxamide + 5,6,7,8-Tetrahydrofolate  (cytosol)
   Genes: atic-1

6. IMP 1,2-hydrolase (decyclizing) (RC01127)
   H2O + IMP <=> 5-Formamido-1-(5-phospho-D-ribosyl)imidazole-4-carboxamide  (cytosol)
   Genes: atic-1 or atic-1

7. 5-Phosphoribosylformylglycinamide:L-glutamine amido-ligase (ADP-forming) (RC04463)
   ATP + N2-Formyl-N1-(5-phospho-D-ribosyl)glycinamide + L-Glutamine + H2O => ADP + 2-(Formamido)-N1-(5-phospho-D-ribosyl)acetamidine + L-Glutamate + H+ + Phosphate  (cytosol)
   Genes: pfas-1

8. 2-(Formamido)-N1-(5-phosphoribosyl)acetamidine cyclo-ligase (ADP-forming) (RC04208)
   ATP + 2-(Formamido)-N1-(5-phospho-D-ribosyl)acetamidine => ADP + 5-amino-1-(5-phospho-D-ribosyl)imidazole + 2 H+ + Phosphate  (cytosol)
   Genes: F38B6.4

9. 1-(5-phospho-D-ribosyl)-5-amino-4-imidazolecarboxylate carboxy-lyase (RC04209)
   5-amino-1-(5-phospho-D-ribosyl)imidazole + CO2 <=> 5-amino-1-(5-phospho-D-ribosyl)imidazole-4-carboxylate + H+  (cytosol)
   Genes: paic-1

10. 1-(5-Phosphoribosyl)-5-amino-4-carboxyimidazole:L-aspartate ligase (ADP-forming) (RC04591)
   5-amino-1-(5-phospho-D-ribosyl)imidazole-4-carboxylate + L-Aspartate + ATP <=> (S)-2-[5-Amino-1-(5-phospho-D-ribosyl)imidazole-4-carboxamido]succinate + ADP + H+ + Phosphate  (cytosol)
   Genes: paic-1

11. 1-(5-Phosphoribosyl)-5-amino-4-(N-succinocarboxamide)-imidazole AMP-lyase (RC04559)
   (S)-2-[5-Amino-1-(5-phospho-D-ribosyl)imidazole-4-carboxamido]succinate <=> 5-Amino-1-(5-Phospho-D-ribosyl)imidazole-4-carboxamide + Fumarate  (cytosol)
   Genes: adsl-1

12. N6-(1,2-dicarboxyethyl)AMP AMP-lyase (fumarate-forming) (RC01083)
   N6-(1,2-Dicarboxyethyl)-AMP <=> AMP + Fumarate  (cytosol)
   Genes: adsl-1

13. ADP-ribose ribophosphohydrolase (RC01054)
   ADPribose + H2O => AMP + 2 H+ + alpha-D-Ribose 5-phosphate  (cytosol)
   Genes: ndx-2 or ndx-6

14. Adenosine 5-monophosphate phosphohydrolase (RC00183)
   AMP + H2O => Adenosine + Phosphate  (cytosol)
   Genes: F25B5.3 or Y10G11A.1 or ntfc-1

15. ATP:adenosine 5-phosphotransferase (RC00185)
   Adenosine + ATP => ADP + AMP + H+  (cytosol)
   Genes: adk-1

16. Adenosine:phosphate alpha-D-ribosyltransferase (RC01561)
   Adenosine + Phosphate <=> Adenine + alpha-D-Ribose 1-phosphate  (cytosol)
   Genes: pnp-1

17. AMP:diphosphate phospho-D-ribosyltransferase (RC00190)
   Adenine + 5-Phospho-alpha-D-ribose 1-diphosphate => AMP + Diphosphate  (cytosol)
   Genes: aprt-1 or hprt-1

18. Deoxyadenosine:orthophosphate ribosyltransferase (RC02557)
   Deoxyadenosine + Phosphate <=> 2-Deoxy-D-ribose 1-phosphate + Adenine  (cytosol)
   Genes: pnp-1

19. Deoxyinosine:orthophosphate ribosyltransferase (RC02748)
   Deoxyinosine + Phosphate <=> 2-Deoxy-D-ribose 1-phosphate + Hypoxanthine  (cytosol)
   Genes: pnp-1

20. inosine:phosphate alpha-D-ribosyltransferase (RC01863)
   Inosine + Phosphate <=> Hypoxanthine + alpha-D-Ribose 1-phosphate  (cytosol)
   Genes: pnp-1

21. IMP:diphosphate phospho-D-ribosyltransferase (RC01132)
   Hypoxanthine + 5-Phospho-alpha-D-ribose 1-diphosphate => IMP + Diphosphate  (cytosol)
   Genes: hprt-1

22. IMP:L-aspartate ligase (GDP-forming) (RC01135)
   L-Aspartate + GTP + IMP => N6-(1,2-Dicarboxyethyl)-AMP + GDP + 2 H+ + Phosphate  (cytosol)
   Genes: adss-1

23. Inosine 5-monophosphate phosphohydrolase (RC01126)
   H2O + IMP => Inosine + Phosphate  (cytosol)
   Genes: F25B5.3 or Y10G11A.1 or ntfc-1

24. IDP phosphohydrolase (RC00961)
   H2O + IDP <=> H+ + IMP + Phosphate  (cytosol)
   Genes: (ZK563.7 or apy-1) or mig-23 or uda-1

25. IMP:NAD+ oxidoreductase (RC01130)
   H2O + IMP + Nicotinamide adenine dinucleotide => H+ + Nicotinamide adenine dinucleotide - reduced + Xanthosine 5'-phosphate  (cytosol)
   Genes: T22D1.3

26. Xanthosine-5-phosphate:ammonia ligase (AMP-forming) (RC01230)
   ATP + Ammonium + Xanthosine 5'-phosphate => AMP + GMP + 2 H+ + Diphosphate  (cytosol)
   Genes: gmps-1

27. inosine-5-phosphate:NADP+ oxidoreductase (aminating) (RC01134)
   GMP + 2 H+ + Nicotinamide adenine dinucleotide phosphate - reduced => IMP + Nicotinamide adenine dinucleotide phosphate + Ammonium  (cytosol)
   Genes: gmpr-1

28. Guanosine 5-monophosphate phosphohydrolase (RC01227)
   GMP + H2O => Guanosine + Phosphate  (cytosol)
   Genes: F25B5.3 or Y10G11A.1 or ntfc-1

29. guanosine:phosphate alpha-D-ribosyltransferase (RC02147)
   Guanosine + Phosphate <=> Guanine + alpha-D-Ribose 1-phosphate  (cytosol)
   Genes: pnp-1

30. GMP:diphosphate 5-phospho-alpha-D-ribosyltransferase (RC01229)
   Guanine + 5-Phospho-alpha-D-ribose 1-diphosphate => GMP + Diphosphate  (cytosol)
   Genes: aprt-1 or hprt-1

31. ATP:GMP phosphotransferase (RC00332)
   ATP + GMP <=> ADP + GDP  (cytosol)
   Genes: guk-1

32. Deoxyguanosine:orthophosphate ribosyltransferase (RC01969)
   Deoxyguanosine + Phosphate <=> 2-Deoxy-D-ribose 1-phosphate + Guanine  (cytosol)
   Genes: pnp-1

33. Xanthosine:orthophosphate ribosyltransferase (RC02297)
   Phosphate + Xanthosine <=> alpha-D-Ribose 1-phosphate + Xanthine  (cytosol)
   Genes: pnp-1

34. XMP:pyrophosphate phosphoribosyltransferase (RC02142)
   5-Phospho-alpha-D-ribose 1-diphosphate + Xanthine => Diphosphate + Xanthosine 5'-phosphate  (cytosol)
   Genes: hprt-1

35. Xanthosine-5-phosphate:L-glutamine amido-ligase (AMP-forming) (RC01231)
   ATP + L-Glutamine + H2O + Xanthosine 5'-phosphate => AMP + L-Glutamate + GMP + 2 H+ + Diphosphate  (cytosol)
   Genes: gmps-1

36. Xanthosine 5-phosphate phosphohydrolase (RC02719)
   H2O + Xanthosine 5'-phosphate => Phosphate + Xanthosine  (cytosol)
   Genes: F25B5.3 or Y10G11A.1 or ntfc-1

37. xanthine:NAD+ oxidoreductase (RC02103)
   H2O + Nicotinamide adenine dinucleotide + Xanthine <=> H+ + Nicotinamide adenine dinucleotide - reduced + Urate  (cytosol)
   Genes: xdh-1

38. Xanthine:oxygen oxidoreductase (RC02107)
   H2O + O2 + Xanthine => Hydrogen peroxide + Urate  (cytosol)
   Genes: xdh-1

39. hypoxanthine:NAD+ oxidoreductase (RC01768)
   H2O + Hypoxanthine + Nicotinamide adenine dinucleotide => H+ + Nicotinamide adenine dinucleotide - reduced + Xanthine  (cytosol)
   Genes: xdh-1

40. Hypoxanthine:oxygen oxidoreductase (RC01769)
   H2O + Hypoxanthine + O2 => Hydrogen peroxide + Xanthine  (cytosol)
   Genes: xdh-1

41. adenosine deaminase (RC01560)
   Adenosine + H+ + H2O => Inosine + Ammonium  (cytosol)
   Genes: adah-1 or adal-1

42. 2-Deoxyadenosine 5-monophosphate phosphohydrolase (RC02088)
   dAMP + H2O => Deoxyadenosine + Phosphate  (cytosol)
   Genes: F25B5.3 or Y10G11A.1 or ntfc-1

43. Deoxyadenosine aminohydrolase (RC02556)
   Deoxyadenosine + H2O + H+ => Deoxyinosine + Ammonium  (cytosol)
   Genes: adah-1 or adal-1

44. ATP:dAMP phosphotransferase (RC01547)
   ATP + dAMP <=> ADP + dADP  (cytosol)
   Genes: E02H1.6 or (F38B2.4 or ZK673.2 or let-754)

45. dATP:pyruvate 2-O-phosphotransferase (RC01138)
   dADP + Phosphoenolpyruvate + H+ => dATP + Pyruvate  (cytosol)
   Genes: pyk-1 or pyk-2

46. ATP:dADP phosphotransferase (RC01137)
   ATP + dADP <=> ADP + dATP  (cytosol)
   Genes: R05G6.5 or Y48G8AL.15 or ndk-1

47. 2-Deoxyadenosine 5-diphosphate:oxidized-thioredoxin 2-oxidoreductase (RC02017)
   ADP + Reduced thioredoxin => dADP + H2O + Oxidized thioredoxin  (cytosol)
   Genes: rnr-1 and rnr-2 and (F19G12.2 or F58F9.1)

48. ATP diphosphate-lyase (cyclizing, 3',5'-cyclic-AMP-forming) (RC00089)
   ATP => cAMP + Diphosphate  (cytosol)
   Genes: (acy-1 or acy-4) or acy-2

49. adenosine 3,5-phosphate 5-nucleotidohydrolase (RC00191)
   cAMP + H2O => AMP + H+  (cytosol)
   Genes: pde-1 or pde-2 or pde-3 or (pde-4 or pde-5 or pde-6)

50. ATP:IDP phosphotransferase (RC00722)
   ATP + IDP <=> ADP + ITP  (cytosol)
   Genes: R05G6.5 or Y48G8AL.15 or ndk-1

51. Inosine 5-triphosphate pyrophosphohydrolase (RC00720)
   H2O + ITP => H+ + IMP + Diphosphate  (cytosol)
   Genes: hap-1

52. GDP phosphohydrolase (RC00328)
   GDP + H2O => GMP + H+ + Phosphate  (cytosol)
   Genes: (ZK563.7 or apy-1) or mig-23 or uda-1

53. ATP:GDP phosphotransferase (RC00330)
   ATP + GDP <=> ADP + GTP  (cytosol)
   Genes: R05G6.5 or Y48G8AL.15 or ndk-1

54. 2-Deoxyguanosine 5-diphosphate:oxidized-thioredoxin 2-oxidoreductase (RC02019)
   GDP + Reduced thioredoxin => dGDP + H2O + Oxidized thioredoxin  (cytosol)
   Genes: rnr-1 and rnr-2 and (F19G12.2 or F58F9.1)

55. ATP:dGMP phosphotransferase (RC02090)
   ATP + dGMP <=> ADP + dGDP  (cytosol)
   Genes: guk-1

56. ATP:dGDP phosphotransferase (RC01857)
   ATP + dGDP <=> ADP + dGTP  (cytosol)
   Genes: R05G6.5 or Y48G8AL.15 or ndk-1

57. 2-Deoxyguanosine 5-triphosphate diphosphohydrolase (RC01855)
   dGTP + H2O => dGMP + H+ + Diphosphate  (cytosol)
   Genes: hap-1

58. 2-Deoxyguanosine 5-monophosphate phosphohydrolase (RC01968)
   dGMP + H2O => Deoxyguanosine + Phosphate  (cytosol)
   Genes: F25B5.3 or Y10G11A.1 or ntfc-1

59. GTP diphosphohydrolase (diphosphate-forming) (RC00426)
   GTP + H2O => GMP + H+ + Diphosphate  (cytosol)
   Genes: hap-1

60. GTP phosphohydrolase (RC00335)
   GTP + H2O => GDP + H+ + Phosphate  (cytosol)
   Genes: drp-1 or dyn-1

61. GTP diphosphate-lyase (cyclizing, 3',5'-cyclic-GMP-forming) (RC00434)
   GTP => 3',5'-Cyclic GMP + Diphosphate  (cytosol)
   Genes: ((gcy-1 or gcy-12 or gcy-14 or gcy-15 or gcy-18 or gcy-2 or gcy-20 or gcy-21 or gcy-23 or gcy-3 or gcy-34 or gcy-5 or gcy-8) or (gcy-17 or gcy-28) or (gcy-31 or gcy-33 or gcy-35 or gcy-36 or gcy-37)) or (acy-1 or acy-4) or acy-2 or (daf-11 or gcy-19 or gcy-22 or gcy-25 or gcy-29 or gcy-32 or gcy-4 or gcy-9)

62. Guanosine 3,5-cyclic phosphate 5-nucleotidohydrolase (RC01234)
   3',5'-Cyclic GMP + H2O => GMP + H+  (cytosol)
   Genes: pde-1 or pde-2 or pde-3 or (pde-4 or pde-5 or pde-6)

63. ATP:AMP phosphotransferase (RM00127)
   ATP + AMP <=> 2 ADP  (mitochondria)
   Genes: ZK673.2 or let-754

64. GTP phosphohydrolase (RM00335)
   GTP + H2O => GDP + H+ + Phosphate  (mitochondria)
   Genes: drp-1 or eat-3

65. AMP aminohydrolase (RC00181)
   AMP + H2O + H+ => IMP + Ammonium  (cytosol)
   Genes: ampd-1

66. ATP:adenylylsulfate 3-phosphotransferase (RC00509)
   Adenosine 5'-phosphosulfate + ATP <=> ADP + H+ + 3'-Phosphoadenylyl sulfate  (cytosol)
   Genes: pps-1

67. 3'-phosphoadenylyl-sulfate sulfohydrolase (RC00507)
   3'-Phosphoadenylyl sulfate + H2O => Sulfate + Adenosine 3',5'-bisphosphate + 2 H+  (cytosol)
   Genes: enpp-1 or C27A7.3

68. ATP:sulfate adenylyltransferase (RC00529)
   ATP + H+ + Sulfate <=> Adenosine 5'-phosphosulfate + Diphosphate  (cytosol)
   Genes: pps-1

Boundary reactions, cytosol, leaves the system: ITP.